A KEGG ortholog group

Functional classification:
* KEGG Orthology (KO) > Brite Hierarchies > Protein families: signaling and cellular processes > Two-component system
* Two-component system > OmpR family > Unclassified

This ortholog is two-component system, OmpR family, response regulator.
KEGG ortholog K02483

Genes in model organisms:
* Escherichia coli K-12 MG1655: hprR
* Bacillus subtilis subsp. subtilis 168: ybdJ, ycbL, yclJ, ykoG, yrkP, yvcP
* Mycobacterium tuberculosis H37Rv: phoP, tcrX
* Pseudomonas aeruginosa PAO1: PA2657, gltR, bfmR
* Synechocystis sp. PCC 6803: sll1330

Cross-references:
* COG: COG0745
* GO: 0000156
